Candidate Homo sapiens genes, from OCR of the figure and alias matching: NGF, TRA, MPI, EGFR, INS, JUNB, GCK, MAX
Candidate Mus musculus genes, from OCR of the figure and alias matching: Ngf, Mpi, Egfr, ras, Junb, asa, thf, Gck, Fasl, Max

Caption: SP600125 and BCI Inhibition in MAPK Signaling Pathway adapted from KEGG 04010. MKP (mitogen activated protein kinase phosphatase) abbreviation. (www.genome.jp/kegg/pathway.html)
Paper: Cytokine (IL16) and Tyrphostin Actions on Ovarian Primordial Follicle Development. Amanda Feeney, et al. Reproduction. ;148(3):321-331. PMC4110175, F2
Pathway figure: SP600125 and BCI Inhibition in MAPK Signaling Pathway adapted from KEGG 04010
